# metalloendopeptidase OMA1, mitochondrial
KEGG ortholog K23010
Symbol: OMA1
EC: 3.4.24.-

[Pathways]
* Integrated stress response (ISR) signaling pathway (map04156)
* Spinocerebellar ataxia (map05017)

[Functional classification]
* KEGG Orthology (KO) > Brite Hierarchies > Protein families: metabolism > Peptidases and inhibitors
* Peptidases and inhibitors > Metallo peptidases > Family M48: Ste24 endopeptidase family

[Genes in model organisms]
* Homo sapiens (human): OMA1
* Mus musculus (house mouse): Oma1
* Saccharomyces cerevisiae (budding yeast): OMA1
* Rattus norvegicus (rat): Oma1
* Danio rerio (zebrafish): oma1
* Schizosaccharomyces pombe (fission yeast): oma1

[References]
* Bao YC et al. Identification of a human cDNA sequence which encodes a novel membrane-associated protein containing a zinc metalloprotease motif. DNA Res 10:123-8 (2003) doi:10.1093/dnares/10.3.123
